MNXR192077: phosphatidylcholine 2-acylhydrolase

Reaction: 1-Acyl-sn-glycero-3-phosphocholine (MNXM1107998) + Fatty acid (MNXM739606) = phosphatidylcholine(1+) (MNXM726687) + H2O (WATER)
Not balanced or not checked.
Compounds:
- 1-Acyl-sn-glycero-3-phosphocholine (MNXM1107998; keggC:C04230), C9H20NO7P*, charge 1, SMILES [*]C(=O)OCC(O)COP(=O)(O)OCC[N+](C)(C)C
- Fatty acid (MNXM739606; keggC:C00162), CHO2*, charge 0, SMILES [*]C(=O)O
- phosphatidylcholine(1+) (MNXM726687; chebi:49183), C10H19NO8P*2, charge 1, SMILES [*]C(=O)OCC(COP(=O)(O)OCC[N+](C)(C)C)OC([*])=O
- H2O (WATER; mnx:WATER), H2O, charge 0, SMILES [H]O[H]
EC numbers: 3.1.1.4 (phospholipase A2)

The same reaction in each source database:
- KEGG R01315 (phosphatidylcholine 2-acylhydrolase): Phosphatidylcholine + H2O <=> 1-Acyl-sn-glycero-3-phosphocholine + Fatty acid
